acrylonitrile degradation I

Source: MetaCyc pathway diagram

Processes:
1. H2O + acrylonitrile => acrylamide
   catalysed by: nitrile hydratase (NthB, NthA); nitrile hydratase (NthA, NthB)
2. H2O + acrylamide => acrylate + ammonium
   catalysed by: amidase (needs or is activated by Fe2+) (inhibited by Ni2+, Hg2+, Cu2+); AmiE

Identifier: PWY-7308
